A compound

## Properties
  Formula: C20H3CoN4R21

## Reactions
  5-Methyltetrahydrofolate + Co(I) corrinoid protein + H+ <=> this compound + Tetrahydrofolate (R02289, EC 2.1.1.258, 2.1.1.378)
  Methanol + Co(I) corrinoid protein <=> this compound + H2O (R04384, EC 2.1.1.90)
  Acetyl-CoA + Co(I) corrinoid protein + H+ <=> CO + this compound + CoA (R08433, EC 2.3.1.169)
  this compound + CoA + CO2 + Reduced ferredoxin <=> Acetyl-CoA + Co(I) corrinoid protein + H2O + Oxidized ferredoxin (R09317, EC 1.2.7.4, 2.3.1.169)
  Coenzyme M + this compound <=> 2-(Methylthio)ethanesulfonate + Co(I) corrinoid protein (R10000, EC 2.1.1.246, 2.1.1.247)
  Methanethiol + Co(I) corrinoid protein <=> Hydrogen sulfide + this compound (R10001, EC 2.1.1.251)
  Methylamine + Co(I) corrinoid protein <=> Ammonia + this compound (R10014, EC 2.1.1.248)
  Dimethylamine + Co(I) corrinoid protein <=> Methylamine + this compound (R10015, EC 2.1.1.249)
  Trimethylamine + Co(I) corrinoid protein <=> Dimethylamine + this compound (R10016, EC 2.1.1.250)
  Tetramethylammonium + Co(I) corrinoid protein <=> Trimethylamine + this compound (R10017, EC 2.1.1.252)
  this compound + Tetrahydrosarcinapterin <=> Co(I) corrinoid protein + 5-Methyl-H4SPT (R10385, EC 2.1.1.245)
  Betaine + Co(I) corrinoid protein <=> N,N-Dimethylglycine + this compound (R12787, EC 2.1.1.376)
  L-Carnitine + Co(I) corrinoid protein <=> this compound + L-Norcarnitine (R12930, EC 2.1.1.383)
  this compound + 5,6,7,8-Tetrahydromethanopterin <=> 5-Methyl-5,6,7,8-tetrahydromethanopterin + Co(I) corrinoid protein (R12999, EC 2.1.1.384)
  Stachydrine + Co(I) corrinoid protein <=> this compound + N-Methyl-L-proline (R13185, EC 2.1.1.388)

Name of this compound: Methyl-Co(III) corrinoid protein
KEGG compound C06020
Also called: Methylcorrinoid; Methylcorrinoid protein; Corrinoid protein Co2+-CH3

## Comment
  Generic compound in reaction hierarchy

## Cross-references
  PubChem: 8292
